Simplified diagram showing mechanisms involved in activation of the JNK pathway
c-Jun N-terminal Kinase (JNK) Signaling as a Therapeutic Target for Alzheimer’s Disease. Ramon Yarza, et al. Front Pharmacol. 2015;6:321. PMC4709475, F1

Simplified diagram showing mechanisms involved in activation of the JNK pathway. Different stress conditions might activate JNK signaling via scaffold proteins. UPR and an interaction between Ire1 and PS1 have also been described as potential activators of JNK. ROS, radical oxygen species; Aβ, βamyloid; JIP, JNK interacting protein; UPR, unfolded protein response; Ire, endoplasmic reticulum to nucleus signaling 1.
